EC 2.8.1.9: molybdenum cofactor sulfurtransferase

Other names: MoCo sulfurase; MoCo sulfurtransferase; molybdenum cofactor sulfurase
Class: Transferases (EC 2.-.-.-) > Transferring sulfur-containing groups (EC 2.8.-.-) > Sulfurtransferases (EC 2.8.1.-)
Reaction catalysed:
- Mo-molybdopterin + L-cysteine + AH2 = thio-Mo-molybdopterin + L-alanine + A + H2O
Rhea reactions: Mo-molybdopterin + L-cysteine + AH2 = thio-Mo-molybdopterin + L-alanine + A + H2O (RHEA:42636)
Comments:
- Replaces the equatorial oxo ligand of the molybdenum by sulfur via an enzyme-bound persulfide.
- The reaction occurs in prokaryotes and eukaryotes but MoCo sulfurtransferases are only found in eukaryotes.
- In prokaryotes the reaction is catalyzed by two enzymes: EC 2.8.1.7, which is homologous to the N-terminus of eukaryotic MoCo sulfurtransferases, and a molybdo-enzyme specific chaperone which binds the MoCo and acts as an adapter protein.
Cofactors recorded on its proteins: pyridoxal 5'-phosphate (38)
Pathways recorded on its proteins:
- Cofactor biosynthesis; molybdopterin biosynthesis (27)

Swiss-Prot proteins (38 in 35 organisms):
- Aedes aegypti (Yellowfever mosquito) (Culex aegypti): mal1 (Q16GH0), mal2 (Q16P87), mal3 (Q16P90)
- Anopheles gambiae (African malaria mosquito): mal (Q7QFL7)
- Arabidopsis thaliana (Mouse-ear cress): ABA3 (Q9C5X8)
- Aspergillus clavatus (strain ATCC 1007 / CBS 513.65 / DSM 816 / NCTC 3887 / NRRL 1 / QM 1276 / 107): hxB (A1CHL0)
- Aspergillus fischeri (strain ATCC 1020 / DSM 3700 / CBS 544.65 / FGSC A1164 / JCM 1740 / NRRL 181 / WB 181) (Neosartorya fischeri): hxB (A1CX75)
- Aspergillus fumigatus (strain ATCC MYA-4609 / CBS 101355 / FGSC A1100 / Af293) (Neosartorya fumigata): hxB (Q4WPE6)
- Aspergillus fumigatus (strain CBS 144.89 / FGSC A1163 / CEA10) (Neosartorya fumigata): hxB (B0Y691)
- Aspergillus nidulans (strain FGSC A4 / ATCC 38163 / CBS 112.46 / NRRL 194 / M139) (Emericella nidulans): hxB (Q9UV64)
- Aspergillus niger (strain ATCC MYA-4892 / CBS 513.88 / FGSC A1513): hxB (A2QIK9)
- Aspergillus oryzae (strain ATCC 42149 / RIB 40) (Yellow koji mold): hxB (Q2UH11)
- Aspergillus terreus (strain NIH 2624 / FGSC A1156): hxB (Q0CLW8)
- Bombyx mori (Silk moth): mal (Q8IU29)
- Bos taurus (Bovine): MOCOS (Q9N0E7)
- Botrytis cinerea (strain B05.10) (Noble rot fungus) (Botryotinia fuckeliana): hxB (A6SRX6)
- Caenorhabditis briggsae: mocs-1 (A8X493)
- Caenorhabditis elegans: mocs-1 (Q21657)
- Chaetomium globosum (strain ATCC 6205 / CBS 148.51 / DSM 1962 / NBRC 6347 / NRRL 1970) (Soil fungus): hxB (Q2HE65)
- Culex quinquefasciatus (Southern house mosquito) (Culex pungens): mal1 (B0WSW8), mal2 (B0WSX1)
- Danio rerio (Zebrafish) (Brachydanio rerio): mocos (A2VD33)
- Dictyostelium discoideum (Social amoeba): mocos (Q559G8)
- Drosophila ananassae (Fruit fly): mal (B3MZN7)
- Drosophila erecta (Fruit fly): mal (B3NY19)
- Drosophila grimshawi (Hawaiian fruit fly) (Idiomyia grimshawi): mal (B4JXP7)
- Drosophila melanogaster (Fruit fly): mal (Q9VRA2)
- Drosophila mojavensis (Fruit fly): mal (B4L340)
- Drosophila persimilis (Fruit fly): mal (B4H0S8)
- Drosophila pseudoobscura pseudoobscura (Fruit fly): mal (Q29GM0)
- Drosophila willistoni (Fruit fly): mal (B4N1V2)
- Drosophila yakuba (Fruit fly): mal (B4PYH5)
- Homo sapiens (Human): MOCOS (Q96EN8)
- Mus musculus (Mouse): Mocos (Q14CH1)
- Neurospora crassa (strain ATCC 24698 / 74-OR23-1A / CBS 708.71 / DSM 1257 / FGSC 987): nit-13 (Q7SE17)
- Oryza sativa subsp. japonica (Rice): MCSU3 (Q655R6)
- Pyricularia oryzae (strain 70-15 / ATCC MYA-4617 / FGSC 8958) (Rice blast fungus) (Magnaporthe oryzae): hxB (A4RK48)
- Solanum lycopersicum (Tomato) (Lycopersicon esculentum): FLACCA (Q8LGM7)
